9 reactions in ModelSEED biochemistry, ordered through shared intermediates.

1. H2O + 2 ATP + L-Glutamine + H2CO3 <=> 2 ADP + Phosphate + L-Glutamate + 2 H+ + Carbamoylphosphate
  hydrogen-carbonate:L-glutamine amido-ligase (ADP-forming, carbamate-phosphorylating), rxn00414; EC 6.3.5.5; dG'0 -4.0 +/- 2.0 kcal/mol (dGPredictor)
2. Ornithine + Carbamoylphosphate <=> Phosphate + H+ + Citrulline
  Carbamoyl-phosphate:L-ornithine carbamoyltransferase, rxn01019; EC 2.1.3.3; dG'0 -7.1 +/- 0.0 kcal/mol (openTECR)
3. ATP + L-Aspartate + Citrulline <=> PPi + AMP + H+ + L-Argininosuccinate
  L-Citrulline:L-aspartate ligase (AMP-forming), rxn01434; EC 6.3.4.5; dG'0 -1.4 +/- 1.8 kcal/mol (openTECR)
4. L-Argininosuccinate <=> L-Arginine + Fumarate
  2-(Nomega-L-arginino)succinate arginine-lyase (fumarate-forming), rxn00802; EC 4.3.2.1; dG'0 2.8 +/- 0.0 kcal/mol (openTECR)
5. 2-Oxoglutarate + LysW-L-ornithine <=> L-Glutamate + LysW-L-glutamate-5-semialdehyde
  unnamed reaction, rxn43092
6. ATP + L-Glutamate + alpha-Aminoadipate carrier protein LysW <=> ADP + Phosphate + H+ + LysW-L-glutamate
  unnamed reaction, rxn41791; EC 6.3.2.M4
7. ATP + LysW-L-glutamate <=> ADP + LysW-L-glutamate-5-phosphate
  unnamed reaction, rxn46460
8. H2O + LysW-L-ornithine <=> Ornithine + alpha-Aminoadipate carrier protein LysW
  unnamed reaction, rxn47731
9. NADP + Phosphate + LysW-L-glutamate-5-semialdehyde <=> NADPH + H+ + LysW-L-glutamate-5-phosphate
  unnamed reaction, rxn44270

These steps belong to the MetaCyc pathway L-arginine biosynthesis IV (archaebacteria).
Classes: L-arginine Biosynthesis; Proteinogenic Amino Acid Biosynthesis; Amino Acid Biosynthesis